Esr2: innate immunity interactions
Curated in InnateDB. Organism: Mus musculus.

- Esr2 physically associates with Cldn5 promoter (physical association; Cldn5 DNA). chromatin immunoprecipitation assay, endothelial cell, brain microvascular endothelial cell, PMID 24846172